Ribulose-phosphate 3-epimerase (RPE, UniProt Q96AT9)

Organism: Homo sapiens
Cofactors: Fe2+
EC: 5.1.3.1
Copies in the complex: 2

Reactions catalysed:
D-Ribulose 5-phosphate => Xylulose 5-phosphate

Function:
Catalyzes the reversible epimerization of D-ribulose 5-phosphate to D-xylulose 5-phosphate.